Regulon: GosR regulon
Species: Bifidobacterium bifidum NCIMB 41171
Database: RegPrecise 3
Biological process: Galactooligosaccharide utilization; Galactan utilization
Effector: Galactobiose
Regulator family: LacI
Regulator locus tag: BbifN4_010100001407
Regulog: GosR - Bifidobacteriaceae
Regulator type: Transcription factor
Size: 3 genes in 1 operons
Method: comparative genomics reconstruction; positions are relative to the first gene's start codon

Regulated operons:
Operon BbifN4_010100001412-BbifN4_010100001417-PF00248
  Sites: CTGGTATAGCGGTGCATCAT at -39 (score 4.9); TTGATACTCCGTTGTATCAA at -11 (score 6.1)
  BbifN4_010100001412: hypothetical protein
  BbifN4_010100001417: hypothetical protein
  PF00248 (BbifN4_010100001422): Aldo/keto reductase
